# CD83
Organism: Homo sapiens
Identifier: Q01151
Protein name: CD83 antigen

Regulation collected from pathway and interaction resources:
1. RNF128 (E3 ubiquitin-protein ligase RNF128) inhibits CD83 [SIGNOR; PMID 19542455]
2. Signalling regulators without a cited paper, each activates CD83: CD19, CD40, CR2, HAVCR1, HRAS, IL2, IRF6, TLR2, TNF [Wang]
3. Signalling regulators without a cited paper, each inhibits CD83: CD40LG [Wang]
4. NFKB1 complex induces transcription of CD83 [ExTRI, TFactS, TRRUST; PMID 11275263, 12182451, 12857898, 19164127]
5. NFKB1+NFKB2 complex induces transcription of CD83 [ExTRI, TFactS, TRRUST; PMID 11275263, 12182451, 12857898, 19164127]
6. NFKB1+REL complex induces transcription of CD83 [ExTRI, TFactS, TRRUST; PMID 11275263, 12182451, 12857898, 19164127]
7. NFKB1+RELA complex induces transcription of CD83 [ExTRI, TFactS, TRRUST; PMID 11275263, 12182451, 12857898, 19164127]
8. NFKB1+RELB complex induces transcription of CD83 [ExTRI, TFactS, TRRUST; PMID 11275263, 12182451, 12857898, 19164127]
9. NFKB2 complex induces transcription of CD83 [ExTRI, TFactS, TRRUST; PMID 11275263, 12182451, 12857898, 19164127]
10. NFKB2+REL complex induces transcription of CD83 [ExTRI, TFactS, TRRUST; PMID 11275263, 12182451, 12857898, 19164127]
11. NFKB2+RELA complex induces transcription of CD83 [ExTRI, TFactS, TRRUST; PMID 11275263, 12182451, 12857898, 19164127]
12. NFKB2+RELB complex induces transcription of CD83 [ExTRI, TFactS, TRRUST; PMID 11275263, 12182451, 12857898, 19164127]
13. REL complex induces transcription of CD83 [ExTRI, TFactS, TRRUST; PMID 11275263, 12182451, 12857898, 19164127]
14. RELA complex induces transcription of CD83 [ExTRI, TFactS, TRRUST; PMID 11275263, 12182451, 12857898, 19164127]
15. RELA+RELB complex induces transcription of CD83 [ExTRI, TFactS, TRRUST; PMID 11275263, 12182451, 12857898, 19164127]
16. RELB complex induces transcription of CD83 [ExTRI, TFactS, TRRUST; PMID 11275263, 12182451, 12857898, 19164127]
17. REL+RELA complex induces transcription of CD83 [ExTRI, TFactS, TRRUST; PMID 11275263, 12182451, 12857898, 19164127]
18. REL+RELB complex induces transcription of CD83 [ExTRI, TFactS, TRRUST; PMID 11275263, 12182451, 12857898, 19164127]
19. NFKB1 (Nuclear factor NF-kappa-B p105 subunit) induces transcription of CD83 [ENCODE-proximal, JASPAR, RegNetwork, TFactS, TRED, TRRUST, DoRothEA confidence A; PMID 12182451, 19164127]
20. PPARG (Peroxisome proliferator-activated receptor gamma) induces transcription of CD83 [GEREDB, RegNetwork, TRED, TRRUST, DoRothEA confidence A; PMID 15356156, 20672290]
21. RELA (Transcription factor p65) induces transcription of CD83 [JASPAR, ReMap, TRRUST, DoRothEA confidence A; PMID 19164127]
22. SP1 (Transcription factor Sp1) induces transcription of CD83 [HOCOMOCO, RegNetwork, TRED, TRRUST, DoRothEA confidence A; PMID 12182451]
23. SP3 (Transcription factor Sp3) induces transcription of CD83 [RegNetwork, TRED, TRRUST, DoRothEA confidence A; PMID 12182451]
24. hsa-miR-373-3p targets the mRNA of CD83 [miRecords; PMID 15685193]
25. Polyubiquitination at Lys177 by RNF128 [SIGNOR; PMID 19542455]
26. Polyubiquitination at Lys192 by RNF128 [SIGNOR; PMID 19542455]

Intercellular roles and location: cell surface, extracellular, intracellular, plasma membrane transmembrane, transmembrane, transmembrane predicted